N-(2-amino-3-methyl-n-butyl)-3-((bis-4-fluorophenyl)methoxy)tropane
Rattus norvegicus, Comparative Toxicogenomics Database, MeSH C534983

Interactions in context:
- CYP1A2 protein results in increased metabolism of N-(2-amino-3-methyl-n-butyl)-3-((bis-4-fluorophenyl)methoxy)tropane (PMID 18425847)
- CYP2C11 protein results in increased metabolism of N-(2-amino-3-methyl-n-butyl)-3-((bis-4-fluorophenyl)methoxy)tropane (PMID 18425847)
- CYP2D1 protein results in increased metabolism of N-(2-amino-3-methyl-n-butyl)-3-((bis-4-fluorophenyl)methoxy)tropane (PMID 18425847)
- CYP3A23-3A1 protein results in increased metabolism of N-(2-amino-3-methyl-n-butyl)-3-((bis-4-fluorophenyl)methoxy)tropane (PMID 18425847)
